Hypothesis explaining the difference between MBZ and other TBAs for MAPK activation
Mebendazole is unique among tubulin-active drugs in activating the MEK–ERK pathway. Claes R. Andersson, et al. Sci Rep. 2020;10:13124. PMC7403428, F6

Hypothesis explaining the difference between MBZ and other TBAs for MAPK activation. TBAs are known to activate MAPK signalling, however, mainly through SAP/JNK. MBZ but no other benzimidazoles activate ERK. Additionally, MBZ inhibits DYRK1b which can lead to ERK activation, as well as potently inhibits BRAF which in cells with wild type RAF leads to paradoxical ERK activation.
